PLP1 (proteolipid protein 1)
Signalling relations curated in SPIKE. Organism: Homo sapiens.

- Upstream: SOX10 activates (+) PLP1 by transcription regulation [Stolt 2002, PMID 11799060]
- Interacts with: MBP (IP) [PMID 16713569]